Organism: Salmonella schwarzengrund (strain CVM19633)

Member: Elongation factor P, gene efp (SeSA_A4604), UniProt B4TSD0
  Location: Cytoplasm
  Function: Involved in peptide bond synthesis. Alleviates ribosome stalling that occurs when 3 or more consecutive Pro residues or the sequence PPG is present in a protein, possibly by augmenting the peptidyl transferase activity of the ribosome. Modification of Lys-34 is required for alleviation.
  Evidence for the pathway: by sequence model
Member: Elongation factor protein EfpL, gene efpL (SeSA_A2451), UniProt B4TPB4
  Location: Cytoplasm
  Function: Involved in peptide bond synthesis. Alleviates ribosome stalling at di-proline-containing sequences; in rare cases stalled nascent peptides lacking di-Pro can also be rescued.
  Evidence for the pathway: by sequence model

Pathway: polypeptide chain elongation (protein biosynthesis) in Salmonella schwarzengrund (strain CVM19633).
